MIBiG BGC0000408: polymyxin

Organism: Paenibacillus polymyxa (NCBI taxon 1406)
Biosynthetic class: NRPS, Type I
Locus: EU371992.1
Annotation: completeness unknown, quality questionable.

Compounds
- polymyxin: C56H100N16O17S, 1300.7173 Da; SMILES CCC(C)CCCCC(=O)NC(CCN)C(=O)NC(C(C)O)C(=O)NC(CCN)C(=O)NC1CCNC(=O)C(NC(=O)C(NC(=O)C(NC(=O)C(NC(=O)C(NC(=O)C(NC1=O)CCN)CC2=CC=CC=C2)CC(C)C)CCN)CCN)C(C)O.OS(=O)(=O)O; bioactivity: antibacterial, surfactant; database ids pubchem:5702105

Assembly line
Modules named Unk have no recorded position, so they may be out of order or listed twice.
Module Unk01 on ACA97576.1 (NRPS type1): adenylation selecting leucine [Structure-based inference; Mass spectrometry; Sequence-based prediction]
Module Unk02 on ACA97576.1 (NRPS type1): adenylation selecting threonine [Structure-based inference; Mass spectrometry; Sequence-based prediction]
Module Unk03 on ACA97576.1 (NRPS type1): adenylation selecting 2,4-diaminobutyric acid [Structure-based inference; Mass spectrometry; Sequence-based prediction]
Module Unk04 on ACA97576.1 (NRPS type1): adenylation selecting 2,4-diaminobutyric acid [Structure-based inference; Mass spectrometry; Sequence-based prediction]
Module Unk05 on ACA97577.1 (NRPS type1): adenylation selecting threonine [Structure-based inference; Mass spectrometry; Sequence-based prediction]
Module Unk06 on ACA97580.1 (NRPS type1): adenylation selecting 2,4-diaminobutyric acid [Structure-based inference; Mass spectrometry; Sequence-based prediction]
Module Unk07 on ACA97580.1 (NRPS type1): adenylation selecting threonine [Structure-based inference; Mass spectrometry; Sequence-based prediction]
Module Unk08 on ACA97580.1 (NRPS type1): adenylation selecting 2,4-diaminobutyric acid [Structure-based inference; Mass spectrometry; Sequence-based prediction]
Module Unk09 on ACA97580.1 (NRPS type1): adenylation selecting 2,4-diaminobutyric acid [Structure-based inference; Mass spectrometry; Sequence-based prediction]
Module Unk10 on ACA97580.1 (NRPS type1): adenylation selecting 2,4-diaminobutyric acid [Structure-based inference; Mass spectrometry; Sequence-based prediction]

Genes, in cluster order
- ACA97576.1: PmxA. predicted role: biosynthetic; domain order AMP-binding - PCP - Epimerization - TIGR01720 - Condensation_DCL - AMP-binding - PCP - Condensation_LCL - AMP-binding - PCP - Condensation_LCL - AMP-binding - PCP - Condensation_LCL
- ACA97577.1: PmxB. predicted role: biosynthetic; domain order AMP-binding - PCP - Thioesterase
- ACA97578.1: PmxC. predicted role: transport
- ACA97579.1: PmxD. predicted role: transport
- ACA97580.1: PmxE. predicted role: biosynthetic; domain order Condensation_Starter - AMP-binding - PCP - Condensation_LCL - AMP-binding - PCP - Condensation_LCL - AMP-binding - PCP - Epimerization - TIGR01720 - Condensation_DCL - AMP-binding - PCP - Condensation_LCL - AMP-binding - PCP - Condensation_LCL

References: PMID 19304848